Organism: Homo sapiens

Ligands in cell-cell communication lists:
- WNT1 (Proto-oncogene Wnt-1): listed by CellCall (via LIANA), CellChatDB (via LIANA), CellChatDB v2, Cellinker (via LIANA), ICELLNET v2, LIANA consensus, OmniPath ligrecextra; WNT signalling; secreted signaling; KEGG: hsa04310; Wnt pathway; PMID 23209147, 28733458
- WNT3 (Proto-oncogene Wnt-3): listed by CellCall (via LIANA), CellChatDB (via LIANA), CellChatDB v2, Cellinker (via LIANA), ICELLNET v2, LIANA consensus, OmniPath ligrecextra; WNT signalling; secreted signaling; KEGG: hsa04310; Wnt pathway; PMID 23209147, 28733458
- WNT3A (Protein Wnt-3a): listed by CellCall (via LIANA), CellChatDB (via LIANA), CellChatDB v2, Cellinker (via LIANA), ICELLNET v2, LIANA consensus, OmniPath ligrecextra; WNT signalling; secreted signaling; KEGG: hsa04310; Wnt pathway; PMID 23209147, 28733458
- WNT7B (Protein Wnt-7b): listed by CellCall (via LIANA), CellChatDB (via LIANA), CellChatDB v2, Cellinker (via LIANA), ICELLNET v2, LIANA consensus, OmniPath ligrecextra; WNT signalling; secreted signaling; KEGG: hsa04310; Wnt pathway; PMID 23209147, 28733458
- WNT10A (Protein Wnt-10a): listed by CellCall (via LIANA), CellChatDB (via LIANA), CellChatDB v2, Cellinker (via LIANA), LIANA consensus, OmniPath ligrecextra; WNT signalling; secreted signaling; KEGG: hsa04310; PMID 23209147
- WNT10B (Protein Wnt-10b): listed by CellCall (via LIANA), CellChatDB (via LIANA), CellChatDB v2, Cellinker (via LIANA), LIANA consensus, OmniPath ligrecextra; WNT signalling; secreted signaling; KEGG: hsa04310; PMID 23209147
- WNT16 (Protein Wnt-16): listed by CellCall (via LIANA), CellChatDB (via LIANA), CellChatDB v2, Cellinker (via LIANA), LIANA consensus, OmniPath ligrecextra; WNT signalling; secreted signaling; KEGG: hsa04310; PMID 23209147
- WNT2 (Protein Wnt-2): listed by CellCall (via LIANA), CellChatDB (via LIANA), CellChatDB v2, Cellinker (via LIANA), LIANA consensus, OmniPath ligrecextra; WNT signalling; secreted signaling; KEGG: hsa04310; PMID 23209147
- WNT2B (Protein Wnt-2b): listed by CellCall (via LIANA), CellChatDB (via LIANA), CellChatDB v2, Cellinker (via LIANA), LIANA consensus, OmniPath ligrecextra; WNT signalling; secreted signaling; KEGG: hsa04310; PMID 23209147
- WNT4 (Protein Wnt-4): listed by CellCall (via LIANA), CellChatDB (via LIANA), CellChatDB v2, Cellinker (via LIANA), LIANA consensus, OmniPath ligrecextra; WNT signalling; secreted signaling; KEGG: hsa04310; PMID 23209147, 12325120
- WNT6 (Protein Wnt-6): listed by CellCall (via LIANA), CellChatDB (via LIANA), CellChatDB v2, Cellinker (via LIANA), LIANA consensus, OmniPath ligrecextra; WNT signalling; secreted signaling; KEGG: hsa04310; PMID 23209147
- WNT7A (Protein Wnt-7a): listed by CellCall (via LIANA), CellChatDB (via LIANA), CellChatDB v2, Cellinker (via LIANA), LIANA consensus, OmniPath ligrecextra; WNT signalling; secreted signaling; KEGG: hsa04310; PMID 23209147
- WNT8A (Protein Wnt-8a): listed by CellCall (via LIANA), CellChatDB (via LIANA), CellChatDB v2, Cellinker (via LIANA), LIANA consensus, OmniPath ligrecextra; WNT signalling; secreted signaling; KEGG: hsa04310; PMID 23209147
- WNT8B (Protein Wnt-8b): listed by CellCall (via LIANA), CellChatDB (via LIANA), CellChatDB v2, Cellinker (via LIANA), LIANA consensus, OmniPath ligrecextra; WNT signalling; secreted signaling; KEGG: hsa04310; PMID 23209147
- WNT9A (Protein Wnt-9a): listed by CellCall (via LIANA), CellChatDB (via LIANA), CellChatDB v2, Cellinker (via LIANA), LIANA consensus, OmniPath ligrecextra; WNT signalling; secreted signaling; KEGG: hsa04310; PMID 23209147
- WNT9B (Protein Wnt-9b): listed by CellCall (via LIANA), CellChatDB (via LIANA), CellChatDB v2, Cellinker (via LIANA), LIANA consensus, OmniPath ligrecextra; WNT signalling; secreted signaling; KEGG: hsa04310; PMID 23209147
- WNT5B (Protein Wnt-5b): listed by ICELLNET (via LIANA), ICELLNET v2, LIANA consensus; Wnt pathway; PMID 34017835
- APCDD1 (Protein APCDD1): listed by OmniPath ligrecextra; inhibition
- BAMBI (BMP and activin membrane-bound inhibitor homolog): listed by OmniPath ligrecextra; stimulation
- RNF43 (E3 ubiquitin-protein ligase RNF43): listed by OmniPath ligrecextra; inhibition
- WNT5A (Protein Wnt-5a): listed by ICELLNET v2; Wnt pathway; PMID 24032637, 35303793
- ZNRF3 (E3 ubiquitin-protein ligase ZNRF3): listed by OmniPath ligrecextra; inhibition

Receptor: FZD2+LRP6